Serotonin biosynthesis in Equus caballus (Horse)

Class: Aromatic compound metabolism

Sub-pathway: serotonin from L-tryptophan
Step 1 of 2: Tryptophan 5-hydroxylase 2, gene TPH2, UniProt Q0EAB8, EC 1.14.16.4
  (6R)-L-erythro-5,6,7,8-tetrahydrobiopterin + L-tryptophan + O2 = 5-hydroxy-L-tryptophan + (4aS,6R)-4a-hydroxy-L-erythro-5,6,7,8-tetrahydrobiopterin [RHEA:16709]
  Cofactors: Fe(2+)
